Pathway figure: Multi-scale mechanism of antiviral drug-alike phytoligands from Ayurveda in managing COVID-19 and associated metabolic comorbidities: insights from network pharmacology
Paper: Multi-scale mechanism of antiviral drug-alike phytoligands from Ayurveda in managing COVID-19 and associated metabolic comorbidities: insights from network pharmacology. Neha Choudhary, et al. Mol Divers. 2022;26(5):2575-2594. PMC8736312, F9

Caption: Immune regulatory potential of Ayurvedic herbs. A Immunomodulatory network: the immunoregulatory network represents the participation of protein targets of 129 PEPcov2 in regulating the immune system of Homo sapiens. The outer layer representing the circular nodes depicts 19 of 21 immune system-related pathways in humans as described by KEGG database. Among 373 human protein targets of 129 PEPcov2, 63 were found to be involved in 19 immune pathways, arranged inside the circular layout as shown by green color circular nodes. No protein target was associated with hsa04624 and hsa04625, thereby restricting the number to 19. B Chemokine signaling pathway (path:hsa04062) obtained from KEGG database: The location of the mapped genes corresponding to protein targets of PEPcov2 is highlighted in red-colored boxes in the pathway. C Herb-specific immune regulatory network (HSIR-Network): HSIR network is the 4-component network of size 352 nodes and 1,128 edges containing association of 198 AHs, 67 PEPcov2, 24 SARS-CoV-2 proteins and 63 human proteins. The network is limited to the protein targets involved in immune system-related pathways in humans as described by KEGG database. D Subnetwork of HSIR network specific to AH_3091-v1 (Ziziphus jujube): The dual regulatory role of Ziziphus jujube in targeting SARS-CoV-2 and human immune system-related proteins through 8 of its phytochemicals (C_23991, C_28934, C_22690, C_05205, C_16341, C_28442, 51,025,490, C_2044 and C_24442) represented by blue-colored diamonds
